Mirvetuximab soravtansine (USAN/INN)
KEGG drug D10954
Also called: Mirvetuximab soravtansine (genetical recombination) (JAN); Mirvetuximab soravtansine-gynx; Elahere (TN)

Properties
Type: Antibody-drug conjugate

Efficacy
Antineoplastic, Cell growth inhibitor

Diseases
Epithelial ovarian cancer (folate receptor alpha positive)
Fallopian tube cancer (folate receptor alpha positive)
Primary peritoneal cancer (folate receptor alpha positive)

Targets
FOLR1
TUBB

Pathways of the targets
Antifolate resistance (hsa01523)
Endocytosis (hsa04144)

Metabolism
Enzyme: CYP3A4

Class
Metabolizing enzyme substrate
DG01633  CYP3A/CYP3A4 substrate
DG02913  CYP3A4 substrate

Classification
Anatomical Therapeutic Chemical (ATC) classification > L ANTINEOPLASTIC AND IMMUNOMODULATING AGENTS > L01 ANTINEOPLASTIC AGENTS > L01F MONOCLONAL ANTIBODIES AND ANTIBODY DRUG CONJUGATES > L01FX Other monoclonal antibodies and antibody drug conjugates > L01FX26 Mirvetuximab soravtansine
USP drug classification > Antineoplastics > Monoclonal Antibody/Antibody-Drug Conjugate > Anti-Microtubulars > Mirvetuximab Soravtansine
Therapeutic category of drugs in Japan > 4  Agents affecting cellular function > 42  Antineoplastics > 429  Miscellaneous > 4291  Other Antitumors
Drug groups > Metabolizing enzyme substrate > DG01633  CYP3A/CYP3A4 substrate > DG02913  CYP3A4 substrate
Target-based classification of drugs > Transporters > Other transporters > Others > FOLR1
Target-based classification of drugs > Not elsewhere classified > Cellular process > Cytoskeleton > TUBB
New drug approvals in the USA [br08319.html] > New molecular entities and new therapeutic biological products
New drug approvals in Europe [br08329.html] > European public assessment reports (EPAR) authorised medicine
New drug approvals in Japan [br08318.html] > Drugs with new active ingredients
New drug approvals in the USA, Europe and Japan [br08328.html] > Approval dates by FDA, EMA and PMDA
Drug metabolizing enzymes and transporters [br08309.html] > Drug metabolizing enzymes
Pharmacogenomic biomarkers [br08341.html] > Somatic variations in targeted cancer therapies

Comment
Therapeutic category: 4291
ATC code: L01FX26
Product: D10954<JP/US>

Cross-references
CAS: 1453084-37-1
PubChem: 350078327
